Pyridoxal 5'-phosphate salvage in Thermobifida fusca (strain YX)

Class: Cofactor metabolism

Sub-pathway: pyridoxal 5'-phosphate from pyridoxamine 5'-phosphate
Step 1 of 1: Pyridoxine/pyridoxamine 5'-phosphate oxidase, gene pdxH (Tfu_0248), UniProt Q47TD1, EC 1.4.3.5
  pyridoxamine 5'-phosphate + O2 + H2O = pyridoxal 5'-phosphate + H2O2 + NH4(+) [RHEA:15817]
  pyridoxine 5'-phosphate + O2 = pyridoxal 5'-phosphate + H2O2 [RHEA:15149]
  Cofactors: FMN
  Evidence for the pathway: by sequence model

Sub-pathway: pyridoxal 5'-phosphate from pyridoxine 5'-phosphate
Step 1 of 1: Pyridoxine/pyridoxamine 5'-phosphate oxidase, gene pdxH (Tfu_0248), UniProt Q47TD1, EC 1.4.3.5
  pyridoxamine 5'-phosphate + O2 + H2O = pyridoxal 5'-phosphate + H2O2 + NH4(+) [RHEA:15817]
  pyridoxine 5'-phosphate + O2 = pyridoxal 5'-phosphate + H2O2 [RHEA:15149]
  Cofactors: FMN
  Evidence for the pathway: by sequence model
